Ortholog: DnaJ homolog subfamily C member 3
KEGG ortholog K09523
Symbol: DNAJC3

Pathways:
* Protein processing in endoplasmic reticulum (map04141)
* Influenza A (map05164)

Diseases:
* Ataxia, combined cerebellar and peripheral, with hearing loss and diabetes mellitus (H02430)

Functional classification:
* KEGG Orthology (KO) > Brite Hierarchies > Protein families: genetic information processing > Chaperones and folding catalysts
* Chaperones and folding catalysts > Heat shock proteins > HSP40 / DNAJ

Genes in model organisms:
* Homo sapiens (human): DNAJC3
* Mus musculus (house mouse): Dnajc3
* Drosophila melanogaster (fruit fly): P58IPK
* Caenorhabditis elegans (nematode): dnj-7, dnj-28
* Saccharomyces cerevisiae (budding yeast): JEM1
* Arabidopsis thaliana (thale cress): P58IPK
* Rattus norvegicus (rat): Dnajc3
* Danio rerio (zebrafish): dnajc3a, dnajc3b
* Oryza sativa japonica (Japanese rice): P58B, DJC16

References:
* Korth MJ et al. Cloning, expression, and cellular localization of the oncogenic 58-kDa inhibitor of the RNA-activated human and mouse protein kinase. Gene 170:181-8 (1996) PMID:8666242
* van Huizen R et al. P58IPK, a novel endoplasmic reticulum stress-inducible protein and potential negative regulator of eIF2alpha signaling. J Biol Chem 278:15558-64 (2003) doi:10.1074/jbc.M212074200
